SOX14: pathway-derived functional interactions
Reactome functional interaction network. Organism: Homo sapiens.

SOX14 is acted on by [expression control] CTBP2, SUZ12.